Equation: [thioredoxin]-disulfide + sulfite + AMP + 2 H(+) = adenosine 5'-phosphosulfate + [thioredoxin]-dithiol
Participants:
- [thioredoxin]-disulfide: GENERIC:10700; reactive part L-cystine residue (CHEBI:50058, position n/n+3)
- sulfite: CHEBI:17359; formula O3S, charge -2; SMILES O=S([O-])[O-]
- AMP [adenosine 5'-monophosphate(2−)]: CHEBI:456215; formula C10H12N5O7P, charge -2; SMILES Nc1ncnc2c1ncn2[C@@H]1O[C@H](COP(=O)([O-])[O-])[C@@H](O)[C@H]1O
- 2 x H(+) [hydron]: CHEBI:15378; formula H, charge 1; SMILES [H+]
- adenosine 5'-phosphosulfate [5'-adenylyl sulfate(2−)]: CHEBI:58243; formula C10H12N5O10PS, charge -2; SMILES Nc1ncnc2c1ncn2[C@@H]1O[C@H](COP(=O)([O-])OS(=O)(=O)[O-])[C@@H](O)[C@H]1O
- [thioredoxin]-dithiol: GENERIC:10698; reactive part L-cysteine residue (CHEBI:29950, position n); reactive part L-cysteine residue (CHEBI:29950, position n+3)
Reaction SMILES (left to right): *N[C@@H](CSSC[C@H](N*)C(*)=O)C(*)=O.O=S([O-])[O-].NC1=NC=NC2=C1N=CN2[C@@H]1O[C@H](COP(=O)([O-])[O-])[C@@H](O)[C@H]1O.[H+].[H+]>>NC1=NC=NC2=C1N=CN2[C@@H]1O[C@H](COP(=O)([O-])OS(=O)(=O)[O-])[C@@H](O)[C@H]1O.*N[C@@H](CS)C(*)=O.*N[C@@H](CS)C(*)=O
Status: approved, chemically balanced.

Enzymes curated in Swiss-Prot (59 proteins, 58 organisms):
- Agrobacterium fabrum (strain C58 / ATCC 33970) (Agrobacterium tumefaciens (strain C58)): cysH (Q8UH67; experimental; PMID:10464198)
- Bacillus subtilis (strain 168): cysH1 (O06737; by sequence model); cysH (P94498; experimental; PMID:12072441)
- Mycobacterium tuberculosis (strain ATCC 25618 / H37Rv): cysH (P9WIK3; physiological direction right-to-left; experimental; PMID:12072441, PMID:19678707, PMID:23711725)
- Mycolicibacterium smegmatis (strain ATCC 700084 / mc(2)155) (Mycobacterium smegmatis): cysH (A0R0W2; experimental; PMID:12072441)
- Pseudomonas aeruginosa (strain ATCC 15692 / DSM 22644 / CIP 104116 / JCM 14847 / LMG 12228 / 1C / PRS 101 / PAO1): cysH (O05927; experimental; PMID:10613872, PMID:11940598, PMID:16289027)
- Rhizobium meliloti (strain 1021) (Ensifer meliloti) (Sinorhizobium meliloti): cysH (P56891; experimental; PMID:10464198)
- Sinorhizobium fredii (strain NBRC 101917 / NGR234): cysH (C3MIE1; experimental; PMID:10464198)
- Sinorhizobium fredii (strain USDA 257): cysH (I3X057; experimental; PMID:10464198)
- Allochromatium vinosum (strain ATCC 17899 / DSM 180 / NBRC 103801 / NCIMB 10441 / D) (Chromatium vinosum): cysH (D3RNJ4; by sequence model)
- Anoxybacillus flavithermus (strain DSM 21510 / WK1): cysH (B7GG21; by sequence model)
- Bacillus anthracis: cysH (Q81T49; by sequence model)
- Bacillus anthracis (strain A0248): cysH (C3P516; by sequence model)
- Bacillus anthracis (strain CDC 684 / NRRL 3495): cysH (C3L9N6; by sequence model)
- Bacillus cereus (strain 03BB102): cysH (C1EMR8; by sequence model)
- Bacillus cereus (strain AH187): cysH (B7HKE5; by sequence model)
- Bacillus cereus (strain AH820): cysH (B7JG06; by sequence model)
- Bacillus cereus (strain ATCC 10987 / NRS 248): cysH (Q73B76; by sequence model)
- Bacillus cereus (strain ATCC 14579 / DSM 31 / CCUG 7414 / JCM 2152 / NBRC 15305 / NCIMB 9373 / NCTC 2599 / NRRL B-3711): cysH (Q81FZ1; by sequence model)
- Bacillus cereus (strain B4264): cysH (B7HHH6; by sequence model)
- Bacillus cereus (strain G9842): cysH (B7INB4; by sequence model)
- Bacillus cereus (strain Q1): cysH (B9IV11; by sequence model)
- Bacillus cereus (strain ZK / E33L): cysH (Q63DV9; by sequence model)
- Bacillus cytotoxicus (strain DSM 22905 / CIP 110041 / 391-98 / NVH 391-98): cysH (A7GMW0; by sequence model)
- Bacillus mycoides (strain KBAB4) (Bacillus weihenstephanensis): cysH (A9VLI9; by sequence model)
- Bacillus pumilus (strain SAFR-032): cysH (A8FD22; by sequence model)
- Bacillus thuringiensis (strain Al Hakam): cysH (A0RBN2; by sequence model)
- Bacillus thuringiensis subsp. konkukian (strain 97-27): cysH (Q6HLD4; by sequence model)
- Bacillus velezensis (strain DSM 23117 / BGSC 10A6 / LMG 26770 / FZB42) (Bacillus amyloliquefaciens subsp. plantarum): cysH (A7Z4H7; by sequence model)
- Burkholderia cepacia (Pseudomonas cepacia): cysH (Q9RFS6; by sequence model)
- Chelativorans sp. (strain BNC1): cysH (Q11B66; by sequence model)
- Deinococcus radiodurans (strain ATCC 13939 / DSM 20539 / JCM 16871 / CCUG 27074 / LMG 4051 / NBRC 15346 / NCIMB 9279 / VKM B-1422 / R1): cysH (P56860; by sequence model)
- Geobacillus kaustophilus (strain HTA426): cysH (Q5L2X9; by sequence model)
- Geobacillus sp. (strain WCH70): cysH (C5D5A7; by sequence model)
- Geobacillus thermodenitrificans (strain NG80-2): cysH (A4IKB7; by sequence model)
- Halalkalibacterium halodurans (strain ATCC BAA-125 / DSM 18197 / FERM 7344 / JCM 9153 / C-125) (Bacillus halodurans): cysH (Q9KCT3; by sequence model)
- Lysinibacillus sphaericus (strain C3-41): cysH (B1HXC6; by sequence model)
- Mesorhizobium japonicum (strain LMG 29417 / CECT 9101 / MAFF 303099) (Mesorhizobium loti (strain MAFF 303099)): cysH (Q98GP9; by sequence model)
- Mycobacterium bovis (strain ATCC BAA-935 / AF2122/97): cysH (P65669; by sequence model)
- Mycobacterium bovis (strain BCG / Pasteur 1173P2): cysH (A1KL82; by sequence model)
- Mycobacterium bovis (strain BCG / Tokyo 172 / ATCC 35737 / TMC 1019): cysH (C1AQV5; by sequence model)
- Mycobacterium tuberculosis (strain ATCC 25177 / H37Ra): cysH (A5U586; by sequence model)
- Mycobacterium tuberculosis (strain CDC 1551 / Oshkosh): cysH (P9WIK2; by sequence model)
- Mycobacteroides abscessus (strain ATCC 19977 / DSM 44196 / CCUG 20993 / CIP 104536 / JCM 13569 / NCTC 13031 / TMC 1543 / L948) (Mycobacterium abscessus): cysH (B1MN34; by sequence model)
- Neisseria meningitidis serogroup A / serotype 4A (strain DSM 15465 / Z2491): cysH (Q9JUD5; by sequence model)
- Neisseria meningitidis serogroup B (strain ATCC BAA-335 / MC58): cysH1 (Q9JRT1; by sequence model)
- Oceanobacillus iheyensis (strain DSM 14371 / CIP 107618 / JCM 11309 / KCTC 3954 / HTE831): cysH (Q8EQP2; by sequence model)
- Pseudomonas aeruginosa (strain LESB58): cysH (B7VBC3; by sequence model)
- Pseudomonas aeruginosa (strain UCBPP-PA14): cysH (Q02KP7; by sequence model)
- Rhizobium tropici: cysH (O33579; by sequence model)
- Rhodococcus erythropolis (strain PR4 / NBRC 100887): cysH (C1A1H0; by sequence model)
- Rhodococcus opacus (strain B4): cysH (C1AUL1; by sequence model)
- Salinibacter ruber (strain DSM 13855 / M31): cysH (Q2S5G4; by sequence model)
- Shouchella clausii (strain KSM-K16) (Alkalihalobacillus clausii): cysH (Q5WKF5; by sequence model)
- Staphylococcus epidermidis (strain ATCC 12228 / FDA PCI 1200): cysH (Q8CMX3; by sequence model)
- Staphylococcus epidermidis (strain ATCC 35984 / DSM 28319 / BCRC 17069 / CCUG 31568 / BM 3577 / RP62A): cysH (Q5HKZ5; by sequence model)
- Staphylococcus haemolyticus (strain JCSC1435): cysH (Q4L9F3; by sequence model)
- Staphylococcus saprophyticus subsp. saprophyticus (strain ATCC 15305 / DSM 20229 / NCIMB 8711 / NCTC 7292 / S-41): cysH (Q49UL7; by sequence model)
- Streptomyces coelicolor (strain ATCC BAA-471 / A3(2) / M145): cysH (Q9ADG3; by sequence model)

Literature: PMID:10613872

Enzyme classification: EC 1.8.4.10, adenylyl-sulfate reductase (thioredoxin)
Gene Ontology function: GO:0043866 adenylyl-sulfate reductase (thioredoxin) activity
Cross-references: MetaCyc RXN-12019; KEGG R07176
Rhea entry RHEA:21976.
